A KEGG ortholog group

Pathways
* Base excision repair (map03410)

Diseases
* Mitochondrial DNA depletion syndrome (H00469)
* Progressive external ophthalmoplegia (H01118)

Functional classification
* KEGG Orthology (KO) > Brite Hierarchies > Protein families: genetic information processing > DNA replication proteins
* KEGG Orthology (KO) > Brite Hierarchies > Protein families: genetic information processing > Mitochondrial biogenesis
* DNA replication proteins > Eukaryotic type > DNA Replication Elongation Factors > DNA polymerase gamma complex (mitochondrial)
* Mitochondrial biogenesis > Mitochondrial DNA transcription, translation, and replication factors > Mitochondrial DNA replication factors > Mitochondrial DNA polymerase

The ortholog described above: DNA polymerase gamma 2
KEGG ortholog K02333
Symbol: POLG2

Genes in model organisms
* Homo sapiens (human): POLG2
* Mus musculus (house mouse): Polg2
* Drosophila melanogaster (fruit fly): PolG2
* Rattus norvegicus (rat): Polg2
* Danio rerio (zebrafish): polg2

References
* Yakubovskaya E et al. Functional human mitochondrial DNA polymerase gamma forms a heterotrimer. J Biol Chem 281:374-82 (2006) PMID:16263719 [H.sapiens]
